Pathway: tetrahydrofolate interconversion
Organism: Crocosphaera subtropica (strain ATCC 51142 / BH68) (Cyanothece sp. (strain ATCC 51142))

Class: One-carbon metabolism

Member: Bifunctional protein FolD, gene folD (cce_0811), UniProt B1WRW8, EC 1.5.1.5, 3.5.4.9
  (6R)-5,10-methylene-5,6,7,8-tetrahydrofolate + NADP(+) = (6R)-5,10-methenyltetrahydrofolate + NADPH [RHEA:22812]
  (6R)-5,10-methenyltetrahydrofolate + H2O = (6R)-10-formyltetrahydrofolate + H(+) [RHEA:23700]
  Function: Catalyzes the oxidation of 5,10-methylenetetrahydrofolate to 5,10-methenyltetrahydrofolate and then the hydrolysis of 5,10-methenyltetrahydrofolate to 10-formyltetrahydrofolate.
  Evidence for the pathway: by sequence model
Member: Serine hydroxymethyltransferase, gene glyA (cce_3951), UniProt B1WPY4, EC 2.1.2.1
  (6R)-5,10-methylene-5,6,7,8-tetrahydrofolate + glycine + H2O = (6S)-5,6,7,8-tetrahydrofolate + L-serine [RHEA:15481]
  Cofactors: pyridoxal 5'-phosphate
  Location: Cytoplasm
  Function: Catalyzes the reversible interconversion of serine and glycine with tetrahydrofolate (THF) serving as the one-carbon carrier. This reaction serves as the major source of one-carbon groups required for the biosynthesis of purines, thymidylate, methionine, and other important biomolecules. Also exhibits THF-independent aldolase activity toward beta-hydroxyamino acids, producing glycine and aldehydes, via a retro-aldol mechanism.
  Evidence for the pathway: by sequence model
